MNXR154164: Acyl-ACP: diacylglycerol acyltransferase (16:1(9Z)/16:1(9Z)/18:1(9Z))

Reaction: Triacylglycerol (16:1(9Z)/16:1(9Z)/18:1(9Z)) (MNXM1094196) + acyl carrier protein = 1,2-Diacyl-sn-glycerol (dihexadec-9-enoyl, n-C16:1) (MNXM3774) + Cis-octadec-11-enoyl-[acyl-carrier protein] (n-C18:1) (MNXM89950)
Not balanced or not checked.
Compounds:
- Triacylglycerol (16:1(9Z)/16:1(9Z)/18:1(9Z)) (MNXM1094196; biggM:tag1619Z1619Z1819Z)
- acyl carrier protein (named as in the source reaction)
- 1,2-Diacyl-sn-glycerol (dihexadec-9-enoyl, n-C16:1) (MNXM3774; biggM:12dgr161), C35H64O5, charge 0, SMILES CCCCCCC=CCCCCCCCC(=O)OCC(CO)OC(=O)CCCCCCCC=CCCCCCC
- Cis-octadec-11-enoyl-[acyl-carrier protein] (n-C18:1) (MNXM89950; biggM:octeACP), C29H53N2O8PS*, charge -1, SMILES [*]OP(=O)([O-])OCC(C)(C)C(O)C(=O)NCCC(=O)NCCSC(=O)CCCCCCCCCCCCCCCC=C

The same reaction in each source database:
- BiGG AACPDAGAT_HDE_HDE_OLE_h (Acyl-ACP: diacylglycerol acyltransferase (16:1(9Z)/16:1(9Z)/18:1(9Z))): Acyl carrier protein + Triacylglycerol (16:1(9Z)/16:1(9Z)/18:1(9Z)) = Cis-octadec-11-enoyl-[acyl-carrier protein] (n-C18:1) + 1,2-Diacyl-sn-glycerol (dihexadec-9-enoyl, n-C16:1)
